Pathway: L-arginine biosynthesis
Organism: Paraburkholderia xenovorans (strain LB400)

Class: Amino-acid biosynthesis

Sub-pathway: L-arginine from L-ornithine and carbamoyl phosphate
Step 2 of 3: Argininosuccinate synthase, gene argG (Bxeno_A3640), UniProt Q13UR1, EC 6.3.4.5
  L-citrulline + L-aspartate + ATP = 2-(N(omega)-L-arginino)succinate + AMP + diphosphate + H(+) [RHEA:10932]
  Location: Cytoplasm
  Evidence for the pathway: by sequence model
Step 3 of 3: Argininosuccinate lyase, gene argH (Bxeno_A1032), UniProt Q143B9, EC 4.3.2.1
  2-(N(omega)-L-arginino)succinate = fumarate + L-arginine [RHEA:24020]
  Location: Cytoplasm
  Evidence for the pathway: by sequence model

Sub-pathway: N(2)-acetyl-L-ornithine from L-glutamate
Step 2 of 4: Acetylglutamate kinase, gene argB (Bxeno_A0077), UniProt Q146X4, EC 2.7.2.8
  N-acetyl-L-glutamate + ATP = N-acetyl-L-glutamyl 5-phosphate + ADP [RHEA:14629]
  Location: Cytoplasm
  Evidence for the pathway: by sequence model
